MNXR184077: beta-N-acetylhexosaminidase

Reaction: an N-acetyl-beta-D-hexosamine + Alcohols = an N-acetyl-beta-D-hexosaminide + H2O
Not balanced or not checked.
EC numbers: 3.2.1.52 (beta-N-acetylhexosaminidase)

The same reaction in each source database:
- ModelSEED rxn41480: H2O + N-Acetyl-beta-D-Hexosaminides = Alcohols + N-acetyl-beta-D-hexosamines
